G1/S-specific cyclin CLN1 (CLN1, UniProt P20437)

Organism: Saccharomyces cerevisiae S288C

Function
G1 cyclin involved in regulation of the cell cycle; activates Cdc28p kinase to promote the G1 to S phase transition; late G1 specific expression depends on transcription factor complexes, MBF (Swi6p-Mbp1p) and SBF (Swi6p-Swi4p); CLN1 has a paralog, CLN2, that arose from the whole genome duplication; cell cycle arrest phenotype of the cln1 cln2 cln3 triple null mutant is complemented by any of human cyclins CCNA2, CCNB1, CCNC, CCND1, or CCNE1. - SGD

Regulation
Phosphorylated cyclin-dependent kinase inhibitor FAR1 inhibits (-) G1/S-specific cyclin CLN1